# PAK6
Organism: Homo sapiens
Identifier: Q9NQU5
Protein name: Serine/threonine-protein kinase PAK 6

Regulation collected from pathway and interaction resources:
CDC42 (Cell division control protein 42 homolog) activates PAK6 [HINT, HPRD, IntAct, Lit-BM-17, SPIKE, Wang; PMID 11773441, 32707033, 20936779, 16189514]
RAC1 (Ras-related C3 botulinum toxin substrate 1) activates PAK6 [HINT, Wang; PMID 11773441, 26375402, 32707033]
MAP2K6 (Dual specificity mitogen-activated protein kinase kinase 6) activates PAK6 [BEL-Large-Corpus, PhosphoNetworks, PhosphoSite, SIGNOR, iPTMnet, phosphoELM; PMID 15550393]
MAPK14 (Mitogen-activated protein kinase 14) activates PAK6 [PhosphoNetworks, PhosphoSite, SIGNOR, iPTMnet, phosphoELM; PMID 15550393]
PAK6 (Serine/threonine-protein kinase PAK 6) acts on PAK6 [NetPath, iPTMnet; PMID 14573606]
Signalling regulators without a cited paper, each activates PAK6: GNG12, NCK1, NCK2, RAC2, RAC3 [Wang]
hsa-miR-214 targets the mRNA of PAK6 [miRTarBase; PMID 35306484]
Phosphorylation at Ser165 by MAPK14 [KEA, PhosphoNetworks, PhosphoSite, SIGNOR, phosphoELM; PMID 15550393]
Phosphorylation at Thr564 by MAP2K6 [BEL-Large-Corpus, KEA, PhosphoNetworks, PhosphoSite, phosphoELM; PMID 15550393]
Phosphorylation at Tyr566 by MAP2K6 [BEL-Large-Corpus, KEA, PhosphoNetworks, PhosphoSite, SIGNOR, phosphoELM; PMID 15550393]
Binding partners, no direction known: APP [HINT, InnateDB; PMID 21244100, 21832049]; YWHAE [HINT, IntAct; PMID 32707033, 33961781, 36931259]; YWHAQ [HINT, SPIKE; PMID 17353931, 32707033, 17145710]

Intercellular roles and location: intracellular, receptor
NetPath pathways: Androgen receptor (AR)